MNXR133327: mannosyl-oligosaccharide 1,3-1,6-alpha-mannosidase

Reaction: Unknown = 2-Deoxy-2-fluoro-alpha-D-mannosyl fluoride + H2O
Not balanced or not checked.
Compounds:
- Unknown (MNXM1104963; sabiorkM:7)
- 2-Deoxy-2-fluoro-alpha-D-mannosyl fluoride (MNXM165898; sabiorkM:21359)
- H2O (WATER; mnx:WATER), H2O, charge 0, SMILES [H]O[H]
EC numbers: 3.2.1.114 (mannosyl-oligosaccharide 1,3-1,6-alpha-mannosidase)

The same reaction in each source database:
- SABIO-RK 7256: H2O + 2-Deoxy-2-fluoro-alpha-D-mannosyl fluoride = Unknown
